Protein: YY1 (YY1 transcription factor)
Organism: Homo sapiens
Source: PhosphoSitePlus regulatory sites
Protein type: C2H2-type zinc finger protein; Cell development/differentiation; Transcription factor
UniProt: P25490

Modified sites with a known effect (14):
- S118 phosphorylation: EVVGGDDsDGLRAED | function: protein stabilization | note: prevention of phosphorylation at this site enhances YY1 cleavage by caspase 7 during apoptosis | PMID 22184066
- S180 phosphorylation: KKGGGKKsGKKSYLS | function: molecular association, regulation | other binding: DNA (induced) | PMID 23226345
- K183 acetylation: GGKKSGKkSYLSGGA | function: protein stabilization | process: cell growth, induced; transcription, induced | PMID 37240065
- K183 ubiquitylation: GGKKSGKkSYLSGGA | function: protein degradation | process: cell growth, inhibited | PMID 37240065
- S184 phosphorylation: GKKSGKKsYLSGGAG | function: molecular association, regulation | other binding: DNA (induced) | PMID 23226345
- Y254 phosphorylation: SPPDYSEyMTGKKLP | process: transcription, inhibited | PMID 29807053
- K288 sumoylation: RMKPRKIkEDDAPRT | process: transcription, inhibited | PMID 17353273
- K332 ubiquitylation: HVCAECGkAFVESSK | domain zf-C2H2 | function: protein degradation | process: carcinogenesis, inhibited; cell growth, inhibited | PMID 38351178
- K339 ubiquitylation: KAFVESSkLKRHQLV | domain zf-C2H2 | function: protein degradation | process: carcinogenesis, inhibited; cell growth, inhibited | PMID 38351178
- T348 phosphorylation: KRHQLVHtGEKPFQC | function: molecular association, regulation; intracellular localization | other binding: DNA (disrupted) | note: in mitotic cells | PMID 19793915
- S365 phosphorylation: EGCGKRFsLDFNLRT | domain zf-C2H2 | function: molecular association, regulation | other binding: DNA (induced) | note: overlaps but is not needed for the linker phosphorylation of YY1 | PMID 28855673
- T378 phosphorylation: RTHVRIHtGDRPYVC | function: molecular association, regulation; intracellular localization | other binding: DNA (disrupted) | note: in mitotic cells | PMID 19793915
- Y383 phosphorylation: IHTGDRPyVCPFDGC | domain zf-C2H2 | function: activity, inhibited | process: transcription, inhibited | other binding: DNA (disrupted); RNA (disrupted) | note: 4-5 fold decrease in c-fos mRNA | PMID 26198631
- K409 ubiquitylation: SHILTHAkAKNNQ__ | function: protein degradation | process: carcinogenesis, inhibited; cell growth, inhibited | PMID 38351178
